hexafluoroisopropanol glucuronide
Rattus norvegicus, Comparative Toxicogenomics Database, MeSH C079687

Interactions in context:
- UGT2B15 protein results in increased abundance of hexafluoroisopropanol glucuronide (PMID 7574722)
